A biosynthetic gene cluster
Organism: Pestalotiopsis sp BRIP 39872 (NCBI taxon 3077947)
Biosynthetic class: NRPS, Type I (release by none (in the paper, the NRPS module appears to be non-functional) [doi:10.1016/j.tetlet.2023.154865]); PKS, Type I (ketide length 4)
Locus: LC780645, positions 1-25427. Evidence linking the locus to the compound: Heterologous expression [doi:10.1016/j.tetlet.2023.154865]
Annotation: completeness complete, quality high, entry pending.

Genes, in cluster order
- pbpsB (BET19860.1): NmrA-domain containing reductase, uncharacterised. predicted role: other
- pbpsA (BET19861.1): polyketide synthase-nonribosomal peptide. predicted role: biosynthetic; domain order PKS_KS(Iterative-KS) - PKS_AT - PKS_DH - PKS_KR - PKS_PP - Condensation_LCL - AMP-binding - PP-binding - TD
- pbpsC (BET19862.1): flavin-dependent monooxygenase, uncharacterised. predicted role: other
- pbpsD (BET19863.1): 2-isopropylmalate synthase, uncharacterised. predicted role: biosynthetic; domains HMGL-like

References: doi:10.1016/j.tetlet.2023.154865

This cluster makes 3,6-dialkyl-α-pyrone, 4-Hydroxy-6-(1E)-1-propen-1-yl-2H-pyran-2-one (MIBiG BGC0002852).

Compounds
- 3,6-dialkyl-α-pyrone: C10H12O3, 180.0787 Da; class Cyclic polyketide; moieties alkene, unsaturated lactone; SMILES O=C1OC(/C=C/C)=CC(O)=C1CC; structure evidence: NMR [doi:10.1016/j.tetlet.2023.154865]
- 4-Hydroxy-6-(1E)-1-propen-1-yl-2H-pyran-2-one: C8H8O3, 152.0473 Da; class Cyclic polyketide; moieties alkene, unsaturated lactone; SMILES O=C1OC(/C=C/C)=CC(O)=C1; structure evidence: NMR [doi:10.1016/j.tetlet.2023.154865]